nodularin
Homo sapiens, Comparative Toxicogenomics Database, MeSH C063998

Nodularin results in increased expression of mRNA:
- ATF4, CASP8, CXCL8, DDIT3, FOS, FOSL1, HSPA5, JUN, JUND, MYC, PPP1R15A, TNF, TNFRSF10B (PMID 27061667)
- BCL2, MDM2 (PMID 30562542)
- FAS, FASLG (PMID 21262250)

Nodularin results in increased expression of protein:
- FAS, FASLG (PMID 21262250)
- DDIT3 (PMID 27061667)

Nodularin affects the expression of mRNA:
- GADD45A, GCLC, GPX1 (PMID 30562542)

Nodularin results in decreased expression of mRNA:
- CDKN1A (PMID 30562542)

Nodularin results in increased localization of protein:
- RELA (PMID 21262250)

Nodularin results in increased secretion of protein:
- TNF (PMID 27061667)

Nodularin results in increased expression of mRNA alternative form:
- XBP1 (PMID 27061667)

Interactions in context:
- sauchinone inhibits the reaction [nodularin results in increased expression of CASP8 mRNA] (PMID 27061667)
- sauchinone inhibits the reaction [nodularin results in increased expression of CXCL8 mRNA] (PMID 27061667)
- RELA mutant form inhibits the reaction [nodularin results in increased expression of FAS mRNA] (PMID 21262250)
- RELA mutant form inhibits the reaction [nodularin results in increased expression of FAS protein] (PMID 21262250)
- RELA mutant form inhibits the reaction [nodularin results in increased expression of FASLG mRNA] (PMID 21262250)
- RELA mutant form inhibits the reaction [nodularin results in increased expression of FASLG protein] (PMID 21262250)
- sauchinone inhibits the reaction [nodularin results in increased expression of FOS mRNA] (PMID 27061667)
- sauchinone inhibits the reaction [nodularin results in increased expression of FOSL1 mRNA] (PMID 27061667)
- sauchinone inhibits the reaction [nodularin results in increased expression of JUND mRNA] (PMID 27061667)
- sauchinone inhibits the reaction [nodularin results in increased expression of TNF mRNA] (PMID 27061667)
- sauchinone inhibits the reaction [nodularin results in increased secretion of TNF protein] (PMID 27061667)
- sauchinone inhibits the reaction [nodularin results in increased expression of TNFRSF10B mRNA] (PMID 27061667)

Effects on cell and tissue processes:
- nodularin results in increased cell death, in Hepatocytes, Cell Line, Tumor (PMID 27061667)
- nodularin results in increased cell death, in Hepatocytes, Cells, Cultured (PMID 27061667)
- nodularin results in increased cellular response to DNA damage stimulus, in Hep G2 Cells (PMID 30562542)
- nodularin results in increased micronucleus organization, in Hep G2 Cells (PMID 30562542)
- nodularin results in increased reactive oxygen species biosynthetic process, in Hep G2 Cells (PMID 30562542)
